Atf4 (MGI:MGI:88096)
GO-CAM causal activity model. Organism: Mus musculus.

Annotated activities:
- Atf4 has DNA binding [genetic interaction: PMID 16751105]
- Atf4 has RNA polymerase II cis-regulatory region sequence-specific DNA binding [direct assay: PMID 12749859]
- Atf4 has RNA polymerase II cis-regulatory region sequence-specific DNA binding; input Tnfsf11 [direct assay: PMID 15724149]
- Atf4 has RNA polymerase II cis-regulatory region sequence-specific DNA binding; input Bglap [direct assay: PMID 27812542]
- Atf4 acts causally upstream of or within positive regulation of sodium-dependent phosphate transport (occurs in vascular associated smooth muscle cell) [mutant phenotype: PMID 27812542]
- Atf4 acts causally upstream of or within regulation of DNA-templated transcription [direct assay: PMID 11916968]
- Atf4 acts causally upstream of or within positive regulation of transcription by RNA polymerase II (input Tnfsf11) [genetic interaction: PMID 15724149]
- Atf4 acts causally upstream of or within positive regulation of transcription by RNA polymerase II (occurs in vascular associated smooth muscle cell; input Slc20a2; input Slc20a1) [genetic interaction: PMID 27812542]
- Atf4 acts causally upstream of or within positive regulation of gene expression (occurs in aorta; input Slc20a1; input Slc20a2) [mutant phenotype: PMID 27812542]
- Atf4 acts causally upstream of or within positive regulation of vascular associated smooth muscle cell apoptotic process (occurs in aortic sinus) [mutant phenotype: PMID 27812542]
- Atf4 acts causally upstream of or within gluconeogenesis [direct assay: PMID 11916968]
- Atf4 acts causally upstream of or within positive regulation of transcription by RNA polymerase II [genetic interaction: PMID 16751105]
- Atf4 acts causally upstream of or within positive regulation of gene expression (occurs in aorta; input Slc20a1) [mutant phenotype: PMID 27812542]
- Atf4 acts causally upstream of or within intracellular calcium ion homeostasis (occurs in aortic sinus) [mutant phenotype: PMID 27812542]
- Atf4 acts causally upstream of or within positive regulation of transcription by RNA polymerase II (input Bglap) [direct assay: PMID 27812542]
- Atf4 acts causally upstream of or within positive regulation of transcription by RNA polymerase II (input Slc20a1) [genetic interaction: PMID 27812542]
- Atf4 acts causally upstream of or within regulation of transcription by RNA polymerase II [direct assay: PMID 12749859]
- Atf4 acts causally upstream of or within positive regulation of biomineral tissue development (occurs in aortic sinus) [mutant phenotype: PMID 27812542]
- Atf4 has protein binding; input Trib3 [physical interaction: PMID 12749859]
- Atf4 has protein binding; input Gabbr1 [physical interaction: PMID 15013631]
- Atf4 has protein binding; input Gabbr2 [physical interaction: PMID 15013631]
- Atf4 has protein binding; input Abraxas2 [physical interaction: PMID 22974638]
- Atf4 has protein binding; input Satb2 [physical interaction: PMID 16751105]
- Atf4 has protein binding; input Nde1 [physical interaction: PMID 18983980]
- Atf4 has protein binding; input Pde4b [physical interaction: PMID 18983980]
- Atf4 has protein binding; input Cebpb [physical interaction: PMID 27812542]
Other statements:
- Atf4 (contributes to DNA-binding transcription factor activity, RNA polymerase II-specific (input Slc20a1)) [direct assay: PMID 27812542]
- Atf4 (contributes to DNA-binding transcription factor activity, RNA polymerase II-specific (occurs in vascular associated smooth muscle cell; input Slc20a2)) [direct assay: PMID 27812542]
- Atf4 (contributes to RNA polymerase II cis-regulatory region sequence-specific DNA binding (input Slc20a1)) [direct assay: PMID 27812542]
- Atf4 (contributes to RNA polymerase II cis-regulatory region sequence-specific DNA binding (occurs in vascular associated smooth muscle cell)) [direct assay: PMID 27812542]
- Atf4 (contributes to RNA polymerase II cis-regulatory region sequence-specific DNA binding (occurs in vascular associated smooth muscle cell; input Slc20a2)) [direct assay: PMID 27812542]
- Atf4 (located in cytoplasm) [direct assay: PMID 22974638]
- Atf4 (located in nucleus) [direct assay: PMID 22974638]
- Atf4 (part of RNA polymerase II transcription regulator complex) [direct assay: PMID 27812542]
- Atf4 (part of transcription regulator complex) [direct assay: PMID 16751105]